Mycoplasma genitalium G37: enzymatic reactions outside pathways, EC 1.7

Source: MgenCyc

Reactions:
- 2 hydrogen ion [c] + 4?-dimethylaminoazobenzene-2-carboxylic acid [c] + 2 nicotinamide adenine dinucleotide, reduced [c] => N,N'-dimethyl-p-phenylenediamine [c] + 2-aminobenzoic acid [c] + 2 nicotinamide adenine dinucleotide, oxidized [c] (EC 1.7.1.6; AzoR)
   enzyme: methyl red azoreductase, encoded by FMN-dependent NADH-azoreductase, putative (MG_333); located in c
